Caption: Sphingolipid metabolism. Ceramide can either be newly synthesized in de novo ceramide synthesis pathway (1), or it can be the product of complex sphingolipids degradation, including sphingomyelin hydrolysis (2). The degradation of glycosylsphingolipids constitutes the salvage pathway (3). GCase: Glucosyl ceramidase; GCS: Glucosylceramide synthase; SMases: Sphingomyelinases; SMSases: Sphingomyelin synthases.
Paper: Defect of insulin signal in peripheral tissues: Important role of ceramide. Rima Hage Hassan, et al. World J Diabetes. 2014 Jun 15;5(3):244-257. PMC4058729, F2
Pathway figure: Sphingolipid metabolism
